Organism: Mus musculus
Source: miRTarBase
Content: experimentally tested microRNA to target interactions; genes are those of the organism named

Weak evidence from HITS-CLIP, PMID 19536157 (1):
Pacs2

Weak evidence from HITS-CLIP, PMID 21258322 (11):
- Ajuba (ajuba LIM protein)
- Calcrl (calcitonin receptor-like)
- Gpr146 (G protein-coupled receptor 146)
- Klrk1 (killer cell lectin-like receptor subfamily K, member 1)
- Pcsk2 (proprotein convertase subtilisin/kexin type 2)
- Rgs9bp (regulator of G-protein signalling 9 binding protein)
- Sap18 (Sin3A-associated polypeptide 18)
- Trappc13 (trafficking protein particle complex 13)
- Trim43b (tripartite motif-containing 43B)
- Xpnpep3 (X-prolyl aminopeptidase 3, mitochondrial)
- Zfp689 (zinc finger protein 689)

Weak evidence from HITS-CLIP, PMID 23142080 (1):
- Pm20d2 (peptidase M20 domain containing 2)

Weak evidence from HITS-CLIP, PMID 23597149 (1):
Il21

Weak evidence from HITS-CLIP, PMID 25083871 (9):
Acbd5, Bbx, Creld1, Gabrb2, Mars2, Mnat1, S1pr3, Slc60a2c, Tmem33

microRNA: mmu-miR-3103-3p
